defense response enabled by hnf4a Drer
Organism: Danio rerio
Type: Gene Ontology causal activity model
Gene products: hnf4a

Activities:
1. activity of hnf4a [mutant phenotype: PMID 40920830]
   part of: defense response to virus [PMID 40920830]
2. activity of hnf4a [mutant phenotype: PMID 40920830]
   part of: defense response to bacterium [PMID 40920830]
3. activity of hnf4a [mutant phenotype: PMID 40920830]
   part of: regulation of immune response [PMID 40920830]